Pathway figure: Synthesis pathway of Compound C199 adapted from reference
Paper: PMC13084866
